# PRPH
Type: protein
Organism: Homo sapiens
Identifier: P41219
Protein name: Peripherin

Curated causal relations that act on it:
- AKT (protein family: AKT1, AKT2, AKT3) up-regulates the activity of PRPH by phosphorylation at Ser59 (SSSVRLGsFRSPRAG).
  Evidence (PMID 17569669; Homo sapiens, HEK-293 cell): Here we demonstrate that peripherin, which is a peripheral nervous system neuron-specific intermediate filament protein, is a novel Akt substrate, and that Ser66 of peripherin is the phosphorylation site. Peripherin phosphorylation is apparently induced in motor neurons after nerve injury, suggesting that the Akt-mediated peripherin phosphorylation may play a role in motor nerve regeneration.